# SKA3
Organism: Homo sapiens

Complexes listed under this subunit:
SKA complex: SKA3 x10, SKA2 x10, SKA1 x10 [CFinder, Compleat, ComplexPortal, KEGG-MEDICUS, PDB, SIGNOR, hu.MAP, hu.MAP3; PMID 14755292, 22483620, 21633384; PDB:4aj5]